Curated chemical-gene interactions, Comparative Toxicogenomics Database
Organism: Rattus norvegicus

The compound results in increased expression of protein:
- Cyp1a1, Cyp2b1, Cyp3a2 (PMID 10445401)

Effects on cell and tissue processes:
- the compound results in decreased gap junction channel activity, in Liver, Epithelial Cells, Cell Line (PMID 26023933)
- Resveratrol inhibits the reaction [the compound results in decreased gap junction channel activity], in Liver, Epithelial Cells, Cell Line (PMID 26023933)
- tricyclodecane-9-yl-xanthogenate inhibits the reaction [the compound results in decreased gap junction channel activity], in Liver, Epithelial Cells, Cell Line (PMID 26023933)

Compound: fluorene (MeSH C041509)
